# AB-CHMINACA
KEGG compound C22702
Also called: N-[(2S)-1-Amino-3-methyl-1-oxobutan-2-yl]-1-cyclohexylmethyl-1H-indazole-3-carboxamide

## Properties
- Formula: C20H28N4O2
- Exact mass: 356.2212
- Mol weight: 356.46

## Classification
- Narcotics and psychotropics in Japan [br08308.html] > Narcotics by Cabinet Order Article 1 (163 substances)

## Cross-references
- CAS: 1185887-21-1
- PubChem: 497620057
